Pathway figure: Pharmacometabolomics study identifies circulating spermidine and tryptophan as potential biomarkers associated with the complete pathological response to trastuzumab-paclitaxel neoadjuvant therapy in HER-2 positive breast cancer
Paper: Pharmacometabolomics study identifies circulating spermidine and tryptophan as potential biomarkers associated with the complete pathological response to trastuzumab-paclitaxel neoadjuvant therapy in HER-2 positive breast cancer. Gianmaria Miolo, et al. Oncotarget. 2016 Jun 28;7(26):39809-39822. PMC5129972, F5

Caption: A p value of *p < 0.05 and **p < 0.001 was considered statistically significant. AdoMet: S-Adenosyl-Methionine, DC-AdoMet: Decarboxylated S-Adenosyl-Methionine, AdoT: S-AdenosylTransferase, AdoMDC: S-Adenosyl-Methionine Decarboxylase, ODC: Ornitine Decarboxylase, PAT(I and II): PropylAminoTransferase-1 and 2, ATP: AdenosylTriphosphate. SMA: S-MethylAdenosyl. PLP: Pyridoxal-5′-Phosphate, (*) Spermine and Spermidine can be inter converted to Putrescine in two steps catalized by the (1) Spermine/Spermidine-N-1-AcetylTransferase (SSAT); (2) Polyamine Oxidase (PO).
